Reaction class: C1b-C2a:C8y-*:C1c-C2c; C1c-C2c:*-*:C1b+C5a+N1b-C2a+C5a+N1b
KEGG reaction class RC02138 (atom-type changes at the reaction centre, the different atoms and the matched atoms)

## Substrate-product pairs
* [Thyroglobulin]-3,5-diiodo-L-tyrosine / Thyroglobulin dehydroalanine
* [Thyroglobulin]-3-iodo-L-tyrosine / Thyroglobulin dehydroalanine

## Reactions
* [Thyroglobulin]-3,5-diiodo-L-tyrosine + [Thyroglobulin]-3-iodo-L-tyrosine + Hydrogen peroxide <=> Thyroglobulin triiodothyronine + Thyroglobulin dehydroalanine + 2 H2O (R08522)
* 2 [Thyroglobulin]-3,5-diiodo-L-tyrosine + Hydrogen peroxide <=> [Thyroglobulin]-L-thyroxine + Thyroglobulin dehydroalanine + 2 H2O (R08523)
